Pathway: GMP biosynthesis
Organism: Methylobacillus flagellatus (strain ATCC 51484 / DSM 6875 / VKM B-1610 / KT)

Class: Purine metabolism

Sub-pathway: GMP from XMP (L-Gln route)
Step 1 of 1: GMP synthase [glutamine-hydrolyzing], gene guaA (Mfla_1139), UniProt Q1H280, EC 6.3.5.2
  XMP + L-glutamine + ATP + H2O = GMP + L-glutamate + AMP + diphosphate + 2 H(+) [RHEA:11680]
  Function: Catalyzes the synthesis of GMP from XMP.
  Evidence for the pathway: by sequence model
